carbon disulfide oxidation I (anaerobic)

Organisms with evidence: Acidianus sp. A1-3, Thiobacillus thioparus, Homo sapiens
Source: MetaCyc
The source copy stores no step order; order and directions below are inferred from shared metabolites.

Identifier: PWY-1164
Synonyms: carbon disulphide oxidation
Pathway class: Carbon Disulfide Degradation
Expected taxonomic range: Archaea; Bacteria

Reactions in order:
1. carbon disulfide + H2O => carbonyl sulfide + hydrogen sulfide (RXN-2189)
   enzyme: carbon disulfide hydrolase, gene not recorded
   enzyme: carbon disulfide hydrolase [Acidianus sp. A1-3], encoded by csh (G0WXL9); cofactors: Zn2+
2. carbonyl sulfide + H2O => CO2 + hydrogen sulfide (EC 3.13.1.7; RXN-1901)
   enzyme: carbonyl sulfide hydrolase [Thiobacillus thioparus], encoded by cos (H1AAP2); cofactors: Zn2+
   enzyme: carbonyl sulfide hydrolase [Homo sapiens], encoded by CA1 (P00915); located in extracellular space, cytoplasm
   enzyme: carbonyl sulfide hydrolase [Acidianus sp. A1-3], encoded by csh (G0WXL9); cofactors: Zn2+

Genes (3): csh, cos, CA1
